chlorite
Rattus norvegicus, Comparative Toxicogenomics Database, MeSH C001599

Interactions in context:
- chlorite promotes the reaction [Bromates results in increased phosphorylation of H2AX protein] (PMID 21864635)
